Caption: Proposed mechanism of mucin regulating the growth of A. muciniphila. (A) Pathways regulating the growth of A. muciniphila in BM0.5 group. (B) Pathway related to mucin-dependent metabolism in A. muciniphila. The proposed metabolic pathways were based on Swiss-Prot and KEGG databases. Blue boxes represent upregulated genes or metabolites, and red boxes represent downregulated genes or metabolites. The figures in the boxes represent log2fold_changes between BM0.5 and BHI groups. The number on arrows represents the number of DEGs in KEGG database (For example: 0146 represent amu: Amuc_0146). Straight arrows indicate the direct effect between two substances. Dotted arrows indicate multiple steps between two substances. The proposed metabolic pathways are based on KEGG database (http://www.kegg.jp/kegg/kegg1.html).
Paper: Transcriptomics and metabolomics reveal the adaption of Akkermansia muciniphila to high mucin by regulating energy homeostasis. Xinyue Liu, et al. Sci Rep. 2021;11:9073. PMC8079684, F8
Pathway figure: Transcriptomics and metabolomics reveal the adaption of Akkermansia muciniphila to high mucin by regulating energy homeostasis
